# Rab3ip (RAB3A interacting protein)

Organism: Rattus norvegicus
Source: PhosphoSitePlus regulatory sites

Modified sites with a known effect (4):
- S16 phosphorylation: FHEVNLAsPTSPDLL | function: activity, induced; molecular association, regulation; protein conformation; enzymatic activity, induced | process: exocytosis, induced | protein binding: RAB11A (disrupted); RAB8A (induced) | note: induces GEF activity of RAB3IP, induces RAB8 activity | PMID 25535387
- S19 phosphorylation: VNLASPTsPDLLGVC | function: activity, induced; molecular association, regulation; protein conformation; enzymatic activity, induced | process: exocytosis, induced | protein binding: RAB11A (disrupted); RAB8A (induced) | note: induces GEF activity of RAB3IP, induces RAB8 activity | PMID 25535387
- S247 phosphorylation: KTLVLSSsPTSPTQE | domain Sec2p | function: activity, induced; molecular association, regulation; protein conformation; enzymatic activity, induced | process: exocytosis, induced | protein binding: RAB11A (disrupted); RAB8A (induced) | note: induces GEF activity of RAB3IP, induces RAB8 activity | PMID 25535387
- S250 phosphorylation: VLSSSPTsPTQEPLA | domain Sec2p | function: activity, induced; molecular association, regulation; protein conformation; enzymatic activity, induced | process: exocytosis, induced | protein binding: RAB11A (disrupted); RAB8A (induced) | note: induces GEF activity of RAB3IP, induces RAB8 activity | PMID 25535387

Protein type: GEF; GEF, Rab
UniProt: Q62739
